Curated lipid reactions of one Mus musculus enzyme (SwissLipids):

1. 2 H+ + calcidiol + O2 + 2 reduced [adrenodoxin] => calcitriol + H2O + 2 oxidized [adrenodoxin] (RHEA:20574)

Name of this entry: Cyp27b1 (25-hydroxyvitamin D-1 alpha hydroxylase, mitochondrial, O35084), Mus musculus.